MetaCyc pathway: L-lysine degradation I

1 reaction in ModelSEED biochemistry, ordered through shared intermediates.

1. rxn00322 | L-lysine carboxy-lyase (cadaverine-forming) | L-Lysine + H+ => CO2 + Cadaverine | EC 4.1.1.18

Classes: Quinolizidine Alkaloid Biosynthesis; L-lysine Degradation; Amine and Polyamine Biosynthesis; Siderophore Biosynthesis; Proteinogenic Amino Acid Degradation; Amino Acid Degradation; Alkaloid Biosynthesis; Nitrogen-Containing Secondary Compound Biosynthesis; Degradation/Utilization/Assimilation; Secondary Metabolite Biosynthesis

Contained in: aminopropylcadaverine biosynthesis; lupanine biosynthesis; L-lysine degradation X; desferrioxamine E biosynthesis; desferrioxamine B biosynthesis; bisucaberin biosynthesis; superpathway of polyamine biosynthesis I; superpathway of arginine and polyamine biosynthesis; superpathway of L-lysine degradation